MNXR172528: beta-glucosidase

Reaction: hydrolyzed GXXG = GXXG + H2O
Not balanced or not checked.
Compounds:
- hydrolyzed GXXG (MNXM1099979; sabiorkM:30556)
- GXXG (MNXM1099980; sabiorkM:30557)
- H2O (WATER; mnx:WATER), H2O, charge 0, SMILES [H]O[H]
EC numbers: 3.2.1.21 (beta-glucosidase)

The same reaction in each source database:
- SABIO-RK 14694: H2O + GXXG = hydrolyzed GXXG
